Pathway figure: Defective proteasomes in CANDLE/PRAAS subjects provoke ER stress and trigger the so-called unfolded protein response (UPR) which is associated with inflammation
Paper: Contribution of the Unfolded Protein Response (UPR) to the Pathogenesis of Proteasome-Associated Autoinflammatory Syndromes (PRAAS). Frédéric Ebstein, et al. Front Immunol. 2019;10:2756. PMC6890838, F2
Automatic matches of the figure's words to Homo sapiens gene names (unchecked): EIF2A, ATF4, MAVS, IRF3, TBK1, ATF6
Automatic matches of the figure's words to Mus musculus gene names (unchecked): Eif2a, Atf4, Mavs, Irf3, Tbk1, Atf6

Caption: Defective proteasomes in CANDLE/PRAAS subjects provoke ER stress and trigger the so-called unfolded protein response (UPR) which is associated with inflammation. Defective proteasomes impair the ER-associated degradation (ERAD) of misfolded ER proteins, leading to their accumulation within the lumen. Perturbed protein homeostasis is then sensed by the three ER membrane-resident proteins IRE1, ATF6, and PERK which initiate a complex signaling program known as the unfolded protein response (UPR). Thanks to its endonuclease activity, IRE1 promotes the splicing of the untranslated XBP1 mRNA, thus giving rise to spliced XBP1 mRNA species encoding an active transcription factor. The ATF6 protein is transported into the Golgi apparatus where it is subjected to a proteolytic cleavage by the site-1 and−2 proteases (S1P and S2P), thereby generating an ATF6f transcription factor. By promoting the phosphorylation of eIF2α, PERK favors the cap-independent translation of stress proteins such as the ATF4 transcription factor. All transcription factors (sXBP1, ATF6f, and ATF4) activated by the UPR have been shown to initiate sterile inflammation by favoring the activation of the NF-κB and/or IRF3 transcription factors. In addition, IRE1 is implicated in the regulated IRE1-dependent decay (RIDD) pathway in which cellular mRNA are subjected to degradation, thus resulting in the generation of 5′ and 3′ unprotected single stranded RNA which may be sensed as foreign RNA and induce a type I IFN response following their recognition by pathogen recognition receptors (PRR) including RIG-I.
